Gpd2, glycerol-3-phosphate dehydrogenase 2, mitochondrial (Rattus norvegicus)

Lipid-related gene in the LIPID MAPS Proteome Database (LMP012465). Gene ID 25062. UniProt P35571.

Synonyms: mtGPDH;
Map Location: 3q21-q23
EC Number: 1.1.5.3
Summary: FAD-linked glycerol-3-phosphate dehydrogenase; expression in liver is induced by thyroid hormone [RGD, Feb 2006]
Catalytic Activity: sn-glycerol 3-phosphate + a quinone = glycerone phosphate + a quinol.
Cofactor: Name=FAD; Xref=ChEBI:CHEBI:57692;
Enzyme Regulation: Calcium-binding enhance the activity of the enzyme.
Pathway: Polyol metabolism; glycerol degradation via glycerol kinase pathway; glycerone phosphate from sn-glycerol 3-phosphate (anaerobic route): step 1/1.
Similarity: Belongs to the FAD-dependent glycerol-3-phosphate dehydrogenase family
Similarity: Contains 2 EF-hand domains. {ECO:0000255 PROSITE- ProRule:PRU00448}.
Subcellular Location: Mitochondrion.
KEGG pathways: Glycerophospholipid metabolism
Reactome pathways: Fatty acid, triacylglycerol, and ketone body metabolism; Metabolism; Metabolism of lipids and lipoproteins
GO function: calcium ion binding (IEA); glycerol-3-phosphate dehydrogenase [NAD+] activity (IDA); sn-glycerol-3-phosphate:ubiquinone-8 oxidoreductase activity (IEA)
GO process: glycerol-3-phosphate metabolic process (IDA); glycerol catabolic process (IEA); NADH metabolic process (IDA)
GO component: glycerol-3-phosphate dehydrogenase complex (IEA); mitochondrion (IEA)
Domains: EF-Hand 1, calcium-binding site; EF-hand domain; EF-hand domain pair; FAD dependent oxidoreductase; FAD-dependent glycerol-3-phosphate dehydrogenase